TMEM135 (transmembrane protein 135)
Signalling relations curated in SPIKE. Organism: Homo sapiens.

- Upstream: MYC activates (+) TMEM135 by transcription regulation. MYC putative target genes [Zeller 2006, PMID 17093053]